Gallic acid and related compounds metabolic pathway in A
An Updated Perspective on the Aromatic Metabolic Pathways of Plant-Derived Homocyclic Aromatic Compounds in Aspergillus niger. Ronnie J. M. Lubbers, et al. Microorganisms. 2025 Aug;13(8). PMC12388069, F5

Gallic acid and related compounds metabolic pathway in A. niger. Black arrows represent pathways observed in A. niger. Boxes near an arrow represent the enzymes catalyzing the reactions. Suggested pathways are marked with dashed arrows. Pathways that were not observed in A. niger but in other Aspergilli are marked with gray (A. oryzae) and light blue (A. nidulans) arrows
